PLA2G7, phospholipase A2, group VII (platelet-activating factor acetylhydrolase, plasma) (Homo sapiens)
============================================================

Lipid-related gene in the LIPID MAPS Proteome Database (LMP001222). Gene ID 7941. UniProt Q13093.

Synonyms: LDL-PLA2; LP-PLA2; PAFAD; PAFAH
Alternate names: platelet-activating factor acetylhydrolase; LDL-PLA(2); gVIIA-PLA2; PAF 2-acylhydrolase; PAF acetylhydrolase; group-VIIA phospholipase A2; LDL-associated phospholipase A2; lipoprotein-associated phospholipase A2; 1-alkyl-2-acetylglycerophosphocholine esterase; 2-acetyl-1-alkylglycerophosphocholine esterase
Map Location: 6p21.2-p12
EC Number: 3.1.1.47
Summary: The protein encoded by this gene is a secreted enzyme that catalyzes the degradation of platelet-activating factor to biologically inactive products. Defects in this gene are a cause of platelet-activating factor acetylhydrolase deficiency. Two transcript variants encoding the same protein have been found for this gene.[provided by RefSeq, Dec 2009]
Catalytic Activity: 1-alkyl-2-acetyl-sn-glycero-3-phosphocholine + H(2)O = 1-alkyl-sn-glycero-3-phosphocholine + acetate.
Disease: Asthma (ASTHMA) [MIM
Disease: Atopic hypersensitivity (ATOPY) [MIM
Disease: Platelet-activating factor acetylhydrolase deficiency (PAFAD) [MIM
Function: Modulates the action of platelet-activating factor (PAF) by hydrolyzing the sn-2 ester bond to yield the biologically inactive lyso-PAF. Has a specificity for substrates with a short residue at the sn-2 position. It is inactive against long-chain phospholipids.
Similarity: Belongs to the AB hydrolase superfamily. Lipase family.
Subcellular Location: Secreted, extracellular space.
Tissue Specificity: Plasma.
KEGG pathways: Ether lipid metabolism
Reactome pathways: Peptide hormone metabolism; Synthesis, secretion, and deacylation of Ghrelin
GO function: 1-alkyl-2-acetylglycerophosphocholine esterase activity (IEA); calcium-independent phospholipase A2 activity (IDA); phospholipid binding (IDA)
GO process: cellular protein metabolic process (TAS); lipid catabolic process (IEA); lipid oxidation (IDA); low-density lipoprotein particle remodeling (IDA); plasma lipoprotein particle oxidation (IDA); positive regulation of inflammatory response (TAS); positive regulation of monocyte chemotaxis (IDA)
GO component: cytoplasm (IEA); extracellular region (TAS); low-density lipoprotein particle (IDA)
Domains: Alpha/Beta hydrolase fold; Platelet-activating factor acetylhydrolase; Platelet-activating factor acetylhydrolase, eucaryote